Possible mechanisms involved in the therapeutic effect of acacetin on liver disease
Acacetin, a Natural Flavone with Potential in Improving Liver Disease Based on Its Anti-Inflammation, Anti-Cancer, Anti-Infection and Other Effects. Kuihao Chen, et al. Molecules. 2024 Oct;29(20). PMC11509893, F2

Possible mechanisms involved in the therapeutic effect of acacetin on liver disease. JNK/STAT3 signaling pathway is activated in HCC; TLR4 signaling, and ER stress promote ALI development; ferroptosis/ER stress participates in the pathogenesis of NAFLD; TGF-β/Smad3 and AKT/mTOR signaling pathways play a critical role in fibrosis. Acacetin improves liver disease by inhibiting signaling pathways above in vivo and/or in vitro. HCC: hepatocellular carcinoma, NAFLD: Non-Alcoholic Fatty Liver Disease, ALI: acute liver injury [168]

Text mining of the figure suggests these Homo sapiens genes: STAT3, NDUFA13, TLR4, SMAD3, MTOR
